amer1 (ZFIN:ZDB-GENE-070719-2)
GO-CAM causal activity model. Organism: Danio rerio.

Annotated activities:
- amer1 acts causally upstream of or within negative regulation of Wnt signaling pathway [genetic interaction: PMID 17510365]